A compound

## Properties
* Formula: C5H9N2O3R

## Reactions
* D-Glutamate + Peptide <=> this compound (R01578)
* D-Glutamine <=> this compound (R02959)
* L-Glutamine + this compound <=> Ammonia + 5-L-Glutamyl-D-glutamyl-peptide (R04011, EC 2.3.2.1)
* D-Glutamine + this compound <=> Ammonia + 5-D-Glutamyl-D-glutamyl-peptide (R04012, EC 2.3.2.1)

Name of this compound: D-Glutamyl-peptide
KEGG compound C02671
Also called: gamma-D-Glutamyl-peptide

## Comment
* Generic compound in reaction hierarchy

## Cross-references
* PubChem: 5642
